Abce1: innate immunity interactions
Curated in InnateDB. Organism: Mus musculus.

- Eed interacts with Abce1 (physical association). coimmunoprecipitation, stem cell, embryo, PMID 24457600; affinity chromatography technology, PMID 24457600